Flavonoid biosynthesis in Medicago sativa (Alfalfa)

Class: Secondary metabolite biosynthesis

Member: Chalcone--flavanone isomerase 1, gene CHI1, UniProt P28012, EC 5.5.1.6
  a chalcone = a flavanone.
  Function: Catalyzes the intramolecular cyclization of bicyclic chalcones into tricyclic (S)-flavanones. Responsible for the isomerization of 4,2',4',6'-tetrahydroxychalcone (also termed chalcone) into naringenin.
Member: Chalcone--flavanone isomerase 2, gene CHI2, UniProt P28013, EC 5.5.1.6
  a chalcone = a flavanone.
Member: Chalcone synthase 1, gene CHS1, UniProt P30073, EC 2.3.1.74
  (E)-4-coumaroyl-CoA + 3 malonyl-CoA + 3 H(+) = 2',4,4',6'-tetrahydroxychalcone + 3 CO2 + 4 CoA [RHEA:11128]
  Function: The primary product of this enzyme is 4,2',4',6'-tetrahydroxychalcone (also termed naringenin-chalcone or chalcone) which can under specific conditions spontaneously isomerize into naringenin.
Member: Chalcone synthase 2, gene CHS2, UniProt P30074, EC 2.3.1.74
  (E)-4-coumaroyl-CoA + 3 malonyl-CoA + 3 H(+) = 2',4,4',6'-tetrahydroxychalcone + 3 CO2 + 4 CoA [RHEA:11128]
  Function: The primary product of this enzyme is 4,2',4',6'-tetrahydroxychalcone (also termed naringenin-chalcone or chalcone) which can under specific conditions spontaneously isomerize into naringenin.
Member: Chalcone synthase 4, gene CHS4, UniProt P30075, EC 2.3.1.74
  (E)-4-coumaroyl-CoA + 3 malonyl-CoA + 3 H(+) = 2',4,4',6'-tetrahydroxychalcone + 3 CO2 + 4 CoA [RHEA:11128]
  Function: The primary product of this enzyme is 4,2',4',6'-tetrahydroxychalcone (also termed naringenin-chalcone or chalcone) which can under specific conditions spontaneously isomerize into naringenin.
Member: Chalcone synthase 4-1, gene CHS4-1, UniProt P51077, EC 2.3.1.74
  (E)-4-coumaroyl-CoA + 3 malonyl-CoA + 3 H(+) = 2',4,4',6'-tetrahydroxychalcone + 3 CO2 + 4 CoA [RHEA:11128]
Member: Chalcone synthase 4-2, gene CHS4-2, UniProt P51078, EC 2.3.1.74
  (E)-4-coumaroyl-CoA + 3 malonyl-CoA + 3 H(+) = 2',4,4',6'-tetrahydroxychalcone + 3 CO2 + 4 CoA [RHEA:11128]
  Function: The primary product of this enzyme is 4,2',4',6'-tetrahydroxychalcone (also termed naringenin-chalcone or chalcone) which can under specific conditions spontaneously isomerize into naringenin.
Member: Chalcone synthase 6-4, gene CHS6-4, UniProt P51079, EC 2.3.1.74
  (E)-4-coumaroyl-CoA + 3 malonyl-CoA + 3 H(+) = 2',4,4',6'-tetrahydroxychalcone + 3 CO2 + 4 CoA [RHEA:11128]
  Function: The primary product of this enzyme is 4,2',4',6'-tetrahydroxychalcone (also termed naringenin-chalcone or chalcone) which can under specific conditions spontaneously isomerize into naringenin.
Member: Chalcone synthase 8, gene CHS8, UniProt P30076, EC 2.3.1.74
  (E)-4-coumaroyl-CoA + 3 malonyl-CoA + 3 H(+) = 2',4,4',6'-tetrahydroxychalcone + 3 CO2 + 4 CoA [RHEA:11128]
Member: Chalcone synthase 9, gene CHS9, UniProt P30077, EC 2.3.1.74
  (E)-4-coumaroyl-CoA + 3 malonyl-CoA + 3 H(+) = 2',4,4',6'-tetrahydroxychalcone + 3 CO2 + 4 CoA [RHEA:11128]
Member: Chalcone synthase, gene CHSII, UniProt P51080, EC 2.3.1.74
  (E)-4-coumaroyl-CoA + 3 malonyl-CoA + 3 H(+) = 2',4,4',6'-tetrahydroxychalcone + 3 CO2 + 4 CoA [RHEA:11128]
  Function: The primary product of this enzyme is 4,2',4',6'-tetrahydroxychalcone (also termed naringenin-chalcone or chalcone) which can under specific conditions spontaneously isomerize into naringenin.
